Organism: Escherichia coli O81 (strain ED1a)

Sub-pathway: 7,8-dihydroneopterin triphosphate from GTP
Step 1 of 1: GTP cyclohydrolase 1, gene folE (ECED1_2601), UniProt B7MXG6, EC 3.5.4.16
  GTP + H2O = 7,8-dihydroneopterin 3'-triphosphate + formate + H(+) [RHEA:17473]
  Evidence for the pathway: by sequence model

Pathway: 7,8-dihydroneopterin triphosphate biosynthesis (cofactor biosynthesis) in Escherichia coli O81 (strain ED1a).
